Reaction: Dansyl-Phe-Ala (MNXM167600) + L-arginine (MNXM739527) = Dansyl-Phe-Ala-Arg (MNXM167601) + H2O (WATER)
Not balanced or not checked.
Compounds:
- Dansyl-Phe-Ala (MNXM167600; sabiorkM:27650)
- L-arginine (MNXM739527; chebi:32682), C6H15N4O2, charge 1, SMILES NC(=[NH2+])NCCC[C@H]([NH3+])C(=O)[O-]
- Dansyl-Phe-Ala-Arg (MNXM167601; sabiorkM:27651)
- H2O (WATER; mnx:WATER), H2O, charge 0, SMILES [H]O[H]

The same reaction in each source database:
- SABIO-RK: H2O + Dansyl-Phe-Ala-Arg = L-Arginine + Dansyl-Phe-Ala

Names: metallocarboxypeptidase D
EC numbers: 3.4.17.22 (metallocarboxypeptidase D)
Source identifiers: SABIO-RK 12378
MetaNetX MNXR131271
